8-cyclopentyl-1,3-dimethylxanthine
Homo sapiens, Comparative Toxicogenomics Database, MeSH C053907

8-cyclopentyl-1,3-dimethylxanthine results in increased phosphorylation of protein:
- PRKAR2A (PMID 25943029)

8-cyclopentyl-1,3-dimethylxanthine results in increased expression of protein:
- SIRT1 (PMID 25943029)
